Organism: Cricetulus griseus
Source: PhosphoSitePlus kinase-substrate dataset
Notation: residue and position, then seven residues on each side, with modifiable residues in lower case

Substrates (1):
- Pea15 (proliferation and apoptosis adaptor protein 15): S116 KDIIRQPsEEEIIKL (in vitro, human kinase)

Kinase: CAMK2A (calcium/calmodulin dependent protein kinase II alpha)
